MNXR156391: D amino valeric acid transport via diffusion extracellular to periplasm

Reaction: 5-aminopentanoate (MNXM792) [side 1] = 5-aminopentanoate (MNXM792) [side 2]
Mass and charge balanced. Transport between compartments.
Compounds:
- 5-aminopentanoate (MNXM792; chebi:356010), C5H11NO2, charge 0, SMILES [NH3+]CCCCC(=O)[O-]

The same reaction in each source database:
- BiGG 5APTNtex (D amino valeric acid transport via diffusion extracellular to periplasm): 5-Aminopentanoate [periplasm] = 5-Aminopentanoate [extracellular]
- BiGG EX_5aptn_e (5 Aminopentanoate exchange): 5-Aminopentanoate [model boundary] = 5-Aminopentanoate [extracellular]
- VMH 5APTNtex: 5-Aminopentanoate [extracellular] => 5-Aminopentanoate [periplasm]
